Reaction: AMP + Dimethylallyl diphosphate <-> Diphosphate + N6-(delta2-Isopentenyl)-adenosine 5'-monophosphate (SABIO-RK)
Pathways: Zeatin biosynthesis
KEGG Reaction: R04038
MetaNetX Reaction: MNXR108610
Rhea Reaction: 15287 15286 15288 15285
MetaCyc Reaction: RXN-4307

Arabidopsis thaliana: adenylate dimethylallyltransferase (EC 2.5.1.27), IPT1 (Q94ID3). Source: Identification of genes encoding adenylate isopentenyltransferase, a cytokinin biosynthesis enzyme, in Arabidopsis thaliana (PMID 11313355).
  Dimethylallyl diphosphate + AMP => N6-(delta2-Isopentenyl)-adenosine 5'-monophosphate + Diphosphate; recombinant; pH 8, 25 °C; Km(AMP) 0.000185 ± 1.9e-05 M, specific enz. activity 9.5e-07 katal g^-1, Km(Dimethylallyl diphosphate) 5e-05 ± 3e-06 M, concentration(Dimethylallyl diphosphate) 0 to 0.00034 M, concentration(AMP) 0 to 0.001 M
Humulus lupulus: adenylate dimethylallyltransferase (EC 2.5.1.27), AIPT (Q5GHF7). Source: Molecular cloning, expression, and characterization of adenylate isopentenyltransferase from hop (Humulus lupulus L.) (PMID 15381407).
  AMP + Dimethylallyl diphosphate => Diphosphate + N6-(delta2-Isopentenyl)-adenosine 5'-monophosphate; tissue cone; rate law Michaelis-Menten; recombinant; pH 8, 25 °C; concentration(Dimethylallyl diphosphate) 0.0001 M, kcat 0.008283 ± 0.00015 s^-1, concentration(unknown compound) 0.04 mg/ml, Km(AMP) 0.000759 ± 4e-05 M, kcat/Km(AMP) 10.9 M^-1 s^-1, concentration(AMP) 0.0005 to 0.0025 M